Organism: Homo sapiens

Regulation collected from pathway and interaction resources:
- [this gene product] ([this gene product]) acts on [this gene product] [HINT, iPTMnet; PMID 19841674, 25575657]
- Signalling regulators without a cited paper, each activates [this gene product]: STAT3, STAT5A, STAT5B [Wang]
- FOXP3 (Forkhead box protein P3) induces transcription of [this gene product] [GEREDB, HTRIdb; PMID 18424697, 20554955]
- STAT5A (Signal transducer and activator of transcription 5A) induces transcription of [this gene product] [KEGG, KEGG-MEDICUS, SIGNOR; PMID 15769897, 16146838]
- FOXN3 (Forkhead box protein N3) represses transcription of [this gene product] [SIGNOR; PMID 24403608]
- POU5F1+SOX17 complex induces transcription of [this gene product] [SIGNOR; PMID 31583686]
- POU5F1+SOX2 complex induces transcription of [this gene product] [SIGNOR; PMID 31583686]
- Transcription factors without a cited paper, each regulates transcription of [this gene product]: E2F4 [PAZAR, RegNetwork, TRED, DoRothEA confidence A]
- Transcription factors without a cited paper, each induces transcription of [this gene product]: STAT5B [KEGG-MEDICUS]
- Binding partners, no direction known: IKBKG [InnateDB, Lit-BM-17; PMID 20098747]; KITLG [KEGG]; STAT3 [KEGG]

Intercellular roles and location: intracellular, receptor

Target: PIM2
Identifier: Q9P1W9
Protein name: Serine/threonine-protein kinase pim-2